OptFlux repository model iLB1027: Phylloquinone biosynthesis
Organism: an organism that the file does not name
2 reactions and 2 genes.
The model file names no subsystems; reactions are grouped by the subsystem or pathway that their identifiers have in BiGG, VMH, KEGG or MetaCyc, so a group may be only a fragment of its pathway.

1. 1,4-dihydroxy-2-naphthoate phytyltransferase (DHNANT_h)
   1,4-Dihydroxy-2-naphthoate + Phytyl diphosphate + NADP+ → Demethylphylloquinone + CO2 + Diphosphate + NADPH  (chloroplast)
   Genes: G_305632

2. S-adenosylmethione:2-demthylphylloquinone methyltransferase (AMPQT_h)
   Demethylphylloquinone + S-Adenosyl-L-methionine → Phylloquinone + H+ + S-Adenosyl-L-homocysteine  (chloroplast)
   Genes: G_304219